Organism: Homo sapiens
EC: 2.3.2.23
Specific function: Accepts ubiquitin from the E1 complex and catalyzes its covalent attachment to other proteins. Catalyzes monoubiquitination. Involved in mitomycin-C (MMC)-induced DNA repair: acts as a specific E2 ubiquitin-conjugating enzyme for the Fanconi anemia complex by associating with E3 ubiquitin-protein ligase FANCL and catalyzing monoubiquitination of FANCD2, a key step in the DNA damage pathway. Also mediates monoubiquitination of FANCL and FANCI. May contribute to ubiquitination and degradation of BRCA1. In vitro able to promote polyubiquitination using all 7 ubiquitin Lys residues, but may prefer 'Lys-11'-, 'Lys-27'-, 'Lys-48'- and 'Lys-63'-linked polyubiquitination.

## Reactions
Adenosine triphosphate + ubiquitin + protein lysine = Adenosine monophosphate + Pyrophosphate + protein N-ubiquityllysine (experimental data)

## Pathways
Fanconi anemia pathway (map03460); protein ubiquitination

## Associated metabolites
Adenosine triphosphate; Adenosine monophosphate; Pyrophosphate

## Gene Ontology
Biological process: protein autoubiquitination; DNA repair; protein K63-linked ubiquitination; protein K6-linked ubiquitination; protein K29-linked ubiquitination; protein K27-linked ubiquitination; protein monoubiquitination; protein K48-linked ubiquitination; protein K11-linked ubiquitination
Cellular component: nucleoplasm
Molecular function: ubiquitin-protein ligase activity; chromatin binding; ATP binding

Protein: Ubiquitin-conjugating enzyme E2 T (gene UBE2T, UniProt Q9NPD8, HMDBP11994, locus 1q32.1); also called Cell proliferation-inducing gene 50 protein, Ubiquitin carrier protein T, Ubiquitin-protein ligase T